MNXR143658: hydroxylamine:ubiquinone oxidoreductase

Reaction: nitrite + 2 Ubiquinol = hydroxylamine + 2 a ubiquinone + H2O
Not balanced or not checked.
Compounds:
- nitrite (MNXM107; chebi:16301), NO2, charge -1, SMILES O=N[O-]
- Ubiquinol (MNXM90307; keggC:C00390), C19H28O4, charge 0, SMILES COC1=C(OC)C(O)=C(C/C=C(\C)CCC=C(C)C)C(C)=C1O
- hydroxylamine (MNXM730229; chebi:15429), H3NO, charge 0, SMILES [H]ON([H])[H]
- a ubiquinone (MNXM731777; chebi:16389), C14H18O4, charge 0, SMILES COC1=C(OC)C(=O)C(CC=C(C)C)=C(C)C1=O
- H2O (WATER; mnx:WATER), H2O, charge 0, SMILES [H]O[H]

The same reaction in each source database:
- KEGG R08757 (hydroxylamine:ubiquinone oxidoreductase; hydroxylamine oxidase): Hydroxylamine + 2 Ubiquinone + H2O <=> Nitrite + 2 Ubiquinol
